Reaction: 2 tetradecanoyl-CoA (MNXM1104283) + H2O (WATER) = H(+) (MNXM1) + 2 CoA (MNXM727276) + (2R)-2-dodecyl-3-oxohexadecanoate (MNXM818403)
Mass and charge balanced.

The same reaction in each source database:
- MetaCyc: 2 myristoyl-CoA + H2O => (2R)-2-dodecyl-3-oxohexadecanoate + 2 coenzyme A + H+
- ModelSEED: H2O + 2 Myristoyl-CoA = 2 CoA + H+ + (2R)-2-dodecyl-3-oxohexadecanoate

Names: acyl-CoA:acyl-CoA alkyltransferase
EC numbers: 2.3.3.20 (acyl-CoA:acyl-CoA alkyltransferase)
Source identifiers: MetaCyc RXN-18551, ModelSEED rxn48070
MetaNetX MNXR187796
